# CAD
Type: protein
Organism: Homo sapiens
Identifier: P27708
Protein name: Multifunctional protein CAD

Curated causal relations that act on it:
- CAD (Multifunctional protein CAD) up-regulates the activity of CAD by phosphorylation at Thr1037 (QQCRVLGtSPEAIDS).
  Evidence (PMID 11986331; in vitro): Autophosphorylation resulted in a 2-fold increase in CPSase activity, an increased sensitivity to the feedback inhibitor UTP, and decreased allosteric activation by 5-phosphoribosyl-1-pyrophosphate
- ERK1/2 (protein family: MAPK3, MAPK1) up-regulates the activity of CAD by phosphorylation at Thr456 (KVYFLPItPHYVTQV).
  Evidence (PMID 17485345; in vitro): The multifunctional protein CAD initiates de novo pyrimidine biosynthesis in mammalian cells. CAD is activated by MAP kinase (Erk1/2) just prior to the S phase of the cell cycle, when the demand for pyrimidine nucleotides is greatest, and down-regulated as the cells emerge from S phase by protein kinase A (PKA) phosphorylation. MAP kinase phosphorylates Thr456, while PKA phosphorylates Ser1406 and Ser1859, although only Ser1406 is involved in regulation.
- Gbeta (protein family: GNB5, GNB3, GNB1, GNB2, GNB4) up-regulates CAD by phosphorylation.
  Evidence (PMID 15890648; Homo sapiens; inferred from 70% family members): Cad is a multifunctional protein that initiates and regulates mammalian de novo pyrimidine biosynthesis. The activation of the pathway required for cell proliferation is a consequence of the phosphorylation of cad thr-456 by mitogen-activated protein (map) kinase.Activated map kinase (erk1/2), the enzyme responsible for the phosphorylation of thr-456, was also present in larger amounts in the nucleus than the cytosol
- MAPK1 (Mitogen-activated protein kinase 1) up-regulates CAD by phosphorylation at Thr456 (KVYFLPItPHYVTQV).
  Evidence (PMID 15890648; Homo sapiens): Cad is a multifunctional protein that initiates and regulates mammalian de novo pyrimidine biosynthesis. The activation of the pathway required for cell proliferation is a consequence of the phosphorylation of cad thr-456 by mitogen-activated protein (map) kinase.Activated map kinase (erk1/2), the enzyme responsible for the phosphorylation of thr-456, was also present in larger amounts in the nucleus than the cytosol
- MAPK3 (Mitogen-activated protein kinase 3) up-regulates CAD by phosphorylation at Thr456 (KVYFLPItPHYVTQV).
  Evidence (PMID 15890648; Homo sapiens): Cad is a multifunctional protein that initiates and regulates mammalian de novo pyrimidine biosynthesis. The activation of the pathway required for cell proliferation is a consequence of the phosphorylation of cad thr-456 by mitogen-activated protein (map) kinase.Activated map kinase (erk1/2), the enzyme responsible for the phosphorylation of thr-456, was also present in larger amounts in the nucleus than the cytosol
- RPS6K (protein family: RPS6KA5, RPS6KA4, RPS6KA3, RPS6KA2, RPS6KA1) up-regulates the activity of CAD by phosphorylation at Ser1859 (PPRIHRAsDPGLPAE).
  Evidence (PMID 23429703; Homo sapiens, HEK-293 cell): Activation of mTORC1 led to the acute stimulation of metabolic flux through the de novo pyrimidine synthesis pathway. mTORC1 signaling posttranslationally regulated this metabolic pathway via its downstream target ribosomal protein S6 kinase 1 (S6K1), which directly phosphorylates S1859 on CAD (carbamoyl-phosphate synthetase 2, aspartate transcarbamoylase, dihydroorotase), the enzyme that catalyzes the first three steps of de novo pyrimidine synthesis.
- RPS6KB1 (Ribosomal protein S6 kinase beta-1) up-regulates the activity of CAD by phosphorylation at Ser1859 (PPRIHRAsDPGLPAE).
  Evidence (PMID 23429703; Homo sapiens, HEK-293T cell): CAD as a direct substrate of S6K1. mTORC1 signaling posttranslationally regulated this metabolic pathway via its downstream target ribosomal protein S6 kinase 1 (S6K1), which directly phosphorylates S1859 on CAD (carbamoyl-phosphate synthetase 2, aspartate transcarbamoylase, dihydroorotase), the enzyme that catalyzes the first three steps of de novo pyrimidine synthesis. The direct regulation of CAD by S6K1 serves as a mechanism to increase the pool of nucleotides available for the RNA and DNA synthesis that accompanies cell growth.
- RPS6KB1 (Ribosomal protein S6 kinase beta-1) up-regulates CAD by phosphorylation at Ser1859 (PPRIHRAsDPGLPAE).
  Evidence (PMID 23429703; Homo sapiens): Mtorc1 signaling posttranslationally regulated this metabolic pathway via its downstream target ribosomal protein s6 kinase 1 (s6k1), which directly phosphorylates s1859 on cad, the enzyme that catalyzes the first three steps of de novo pyrimidine synthesis. Growth signaling through mtorc1 thus stimulates the production of new nucleotides to accommodate an increase in rna and dna synthesis.
- PP1 (protein family: PPP1CC, PPP1CA, PPP1CB) down-regulates the activity of CAD by dephosphorylation at Ser1406 (GAGGRRLsSFVTKGY).
  Evidence (PMID 4092695; in vitro): Cyclic AMP-dependent protein kinase phosphorylates two serine residues on the protein termed sites 1 and 2  Site 1: Arg-Leu-Ser(P)-Ser-Phe-Val-Thr-Lys Site 2: Ile-His-Arg-Ala-Ser(P)-Asp-Pro-Gly-Leu-Pro-Ala-Glu-Glu-Pro-Lys   Both phosphorylation and activation can be reversed using purified preparations of the catalytic subunits of protein phosphatases 1- and -2A, and inactivation also correlates better with dephosphorylation of site 1 rather than site 2.
- PPP1CA (Serine/threonine-protein phosphatase PP1-alpha catalytic subunit) down-regulates the activity of CAD by dephosphorylation at Ser1406 (CSGAGGRrLSSFVTK).
  Evidence (PMID 4092695; in vitro): Cyclic AMP-dependent protein kinase phosphorylates two serine residues on the protein termed sites 1 and 2  Site 1: Arg-Leu-Ser(P)-Ser-Phe-Val-Thr-Lys Site 2: Ile-His-Arg-Ala-Ser(P)-Asp-Pro-Gly-Leu-Pro-Ala-Glu-Glu-Pro-Lys   Both phosphorylation and activation can be reversed using purified preparations of the catalytic subunits of protein phosphatases 1- and -2A, and inactivation also correlates better with dephosphorylation of site 1 rather than site 2.
- PKA (protein family: PRKACA, PRKACG, PRKACB) down-regulates the activity of CAD by phosphorylation at Ser1406 (GAGGRRLsSFVTKGY).
  Evidence (PMID 17485345; in vitro): The multifunctional protein CAD initiates de novo pyrimidine biosynthesis in mammalian cells. CAD is activated by MAP kinase (Erk1/2) just prior to the S phase of the cell cycle, when the demand for pyrimidine nucleotides is greatest, and down-regulated as the cells emerge from S phase by protein kinase A (PKA) phosphorylation. MAP kinase phosphorylates Thr456, while PKA phosphorylates Ser1406 and Ser1859, although only Ser1406 is involved in regulation.
- PRKACA (cAMP-dependent protein kinase catalytic subunit alpha) down-regulates the activity of CAD by phosphorylation at Ser1406 (GAGGRRLsSFVTKGY).
  Evidence (PMID 11986331): CAD is down-regulated as the cells emerge from S phase by protein kinase A (PKA) phosphorylation. PKA phosphorylates Ser1406 and Ser1859, although only Ser1406 is involved in regulation.
- PRKACA (cAMP-dependent protein kinase catalytic subunit alpha) down-regulates CAD by phosphorylation at Ser1406 (GAGGRRLsSFVTKGY).
  Evidence (PMID 17206380; Homo sapiens): Protein kinase a phosphorylation at thr456 of the multifunctional protein cad antagonizes activation by the map kinase cascade.
- PRKACA (cAMP-dependent protein kinase catalytic subunit alpha) acts, with unknown effect, on CAD by phosphorylation at Ser1859 (PPRIHRAsDPGLPAE).
  Evidence (PMID 11986331): CAD is down-regulated as the cells emerge from S phase by protein kinase A (PKA) phosphorylation. PKA phosphorylates Ser1406 and Ser1859, although only Ser1406 is involved in regulation.